Complement component 8
Signalling relations curated in SPIKE. Organism: Homo sapiens.
Three subunits comprise the component 8 (C8) of the complement system. C8 participates in the formation of Membrane Attack Complex that results in the lysis of cells. 

Complex with members: C8G, C8B, C8A
Upstream: C7 activates (+) Complement component 8 by physical interaction, acting on C8A. Imported from Kegg by Jeckie Assa [Bubeck 2011, PMID 21073882]